Caption: Amino acid metabolism analysis of the WT and pccB1 inhibitory strains. The figure illustrates the key spinosad biosynthesis-related amino acid metabolism pathways and protein expression associated with them. Red color indicates upregulated proteins. The green color indicated downregulated proteins. Yellow and green panels represent different metabolic pathways. Blue panels represent the core metabolic substance connected to spinosad production
Paper: Coordinated regulation of propionyl-CoA carboxylase subunits drives precursor flux optimization in spinosad production. Ziyuan Xia, et al. Front Microbiol. 2025;16(NA). PMC12481512, F7
Pathway figure: Amino acid metabolism analysis of the WT and pccB1 inhibitory strains
